Mrps14 (MGI:MGI:1928141)
Organism: Mus musculus
Type: Gene Ontology causal activity model

Annotated activities:
- Mrps14 has structural constituent of ribosome [PMID 10938081]
Other statements:
- Mrps14 (located in mitochondrion (part of brain)) [PMID 14651853]
- Mrps14 (located in mitochondrion (part of heart)) [PMID 14651853]
- Mrps14 (located in mitochondrion (part of liver)) [PMID 14651853]
- Mrps14 (located in mitochondrion (part of metanephros)) [PMID 14651853]
- Mrps14 (located in mitochondrion) [PMID 18614015]
- Mrps14 (part of mitochondrial small ribosomal subunit) [PMID 10938081]